Organism: Homo sapiens
Category: Metabolite Pathway / Metabolic

Proteins
Canalicular multispecific organic anion transporter 2 (ABCC3, O15438); Solute carrier family 22 member 1 (SLC22A1, O15245); Cytochrome P450 3A4 (CYP3A4, P08684); UDP-glucuronosyltransferase 1-1 (UGT1A1, P22309)

Compounds and other labels in the diagram
6-Hydroxymethyletoricoxib; Etoricoxib; Flavin Mononucleotide; FMNH2; Glucuronide; Hydrogen Ion; Oxygen; Uridine 5'-diphosphate; Uridine diphosphate glucuronic acid; Water

References
PMID 29126136, PMID 11181494, PMID 3460094, PMID 3267210, PMID 29706351, PMID 11147971, PMID 10827079, PMID 15489334, PMID 16541075, PMID 21269460, PMID 2840249

Pathway: Etoricoxib Metabolism Pathway (SMP0125364)